Caption: Mechanisms of PIWIL1 dysregulation in tumor. Several mechanisms that drive overexpression of PIWIL1 have been discovered, including activation of the RASSF1C/MEK/ERK pathway, hypomethylation of the PIWIL1 promoter and enhanced binding of ERα to the PIWIL1 promoter. Also, PIWIL1 is targeted by miR-154-5p and miR-2116-3p in tumor cells. Moreover, lncRNA FALEC indirectly induces PIWIL1 expression by sponging miR-2116-3p. Inhibition of B-RAF with PLX4720 (a selective B-RAF inhibitor) and treatment with Betulinic acid (a plant secondary metabolite isolated from birch trees), causes downregulation of PIWIL1 in cancer cells.
Paper: Critical Roles of PIWIL1 in Human Tumors: Expression, Functions, Mechanisms, and Potential Clinical Implications. Peixin Dong, et al. Front Cell Dev Biol. 2021;9:656993. PMC7952444, F3
Pathway figure: PIWIL1 dysregulation in tumor
